Vps26a (MGI:MGI:1353654)
Organism: Mus musculus
Type: Gene Ontology causal activity model

Annotated activities:
- Vps26a acts causally upstream of or within retrograde transport, endosome to Golgi [direct assay: PMID 15078902]
- Vps26a has protein binding; input Vps35 [physical interaction: PMID 18656452]
Other statements:
- Vps26a (located in endosome) [direct assay: PMID 15078902]